A drug group

## Class
  Antibacterial

The drug group described above: beta-Lactamase resistant penicillin
KEGG drug group DG01779

## Members
  Dicloxacillin
  D02348  Dicloxacillin (USAN/INN)
  D02137  Dicloxacillin sodium (USP); Dicloxacillin sodium hydrate (JP19)  <US>
  Cloxacillin
  D07733  Cloxacillin (INN)
  D02231  Cloxacillin sodium (USP); Cloxacillin sodium hydrate (JP19)
  D03571  Cloxacillin benzathine (USP)
  Methicillin
  C07177  Methicillin
  D02196  Methicillin sodium (USAN); Meticillin sodium (JAN)
  Oxacillin
  D08307  Oxacillin (INN)
  D00929  Oxacillin sodium (JAN/USP)  <US>
  Flucloxacillin
  D04196  Floxacillin (USAN); Flucloxacillin (INN)
  D01249  Flucloxacillin sodium (JAN)
  D07965  Flucloxacillin sodium salt
  D08017  Flucloxacillin magnesium
  Nafcillin
  D08242  Nafcillin (INN)
  D00928  Nafcillin sodium (USP)  <US>

## Comment
  ATC code: J01CF
